Listeria monocytogenes 10403S: enzymatic reactions outside pathways, EC 1.97

Source: 10403s_RastCyc

Reactions:
- a [formate C acetyltransferase]-glycine + S-adenosyl-L-methionine + a reduced flavodoxin <=> a [formate C acetyltransferase]-glycin -2-yl radical + 5'-deoxyadenosine + L-methionine + a flavodoxin semiquinone (EC 1.97.1.4; TDCEACT-RXN)
   enzyme: FIG000897: Ribonucleotide reductase of class III (anaerobic), activating protein (EC 1.97.1.4), encoded by LMRG_02595
   enzyme: FIG000721: Pyruvate formate-lyase activating enzyme (EC 1.97.1.4), encoded by LMRG_00859
